CSCs alter the composition and functional properties of immune cell subsets, which results in an impaired CSC recognition and elimination by the immune system
Bidirectional Crosstalk Between Cancer Stem Cells and Immune Cell Subsets. Luise Müller, et al. Front Immunol. 2020;11:140. PMC7013084, F1

CSCs alter the composition and functional properties of immune cell subsets, which results in an impaired CSC recognition and elimination by the immune system. CSCs produce soluble molecules such as periostin, CCL2, MIC-1, CSFs, and TGF-β to attract macrophages and drive their M2 polarization. The secretion of CCL2 and CCL5 recruits Tregs into the TME, and IDO and TGF-β facilitate the generation of Tregs from naïve CD4+ T cells. The extracellular matrix protein tenascin-C inhibits T cell proliferation by interfering with the T cell receptor signaling pathway. Additionally, the immunomodulatory enzyme IDO impairs the expansion of effector T cells through accumulation of tryptophan catabolites, which also increases the generation of Tregs. VEGF produced by CSCs supports the induction of angiogenesis, which is critical for tumor growth, and promotes the expression of PD-1 by CD8+ T cells. Additionally, CSCs avoid the recognition by CD8+ T cells and NK cells by reducing the surface expression of HLA class I molecules and NKG2DL, respectively. The ligation of PD-L1 expressed by CSCs to PD-1 on effector T cells decreases their proliferation and IFN-γ production or leads to apoptosis. Furthermore, CSCs express the coinhibitory molecule CD47, which inhibits phagocytosis by macrophages due to repositioning of its ligand SIRPα.

Automatic matches of the figure's words to Homo sapiens gene names (unchecked): SIRPA, CD47, CCL2, CCL5, FOXP3, CD4
